Relations of Homo sapiens FUT5 in HumanCyc, through Pathway Commons
These relations were computed from reaction records, so a cited paper may support only one of the underlying steps.

FUT5 catalyses a step that follows the step catalysed by FPGT [PMID 11819805].